Drug group: Aminolevulinic acid
KEGG drug group DG00708

## Members
  D07567  Aminolevulinic acid
  D02908  Aminolevulinic acid hydrochloride (JAN/USAN)  <JP/US>

## Comment
  ATC code: L01XD04
